Pathway figure: Genetic and signaling pathways in thyroid carcinogenesis
Paper: Targeting the Purinergic Axis with Phenolic Compounds to Disrupt the Oxidative-Inflammatory Cycle in Thyroid Cancer. Júlia Leão Batista Simões, et al. Int J Mol Sci. 2025 Sep;26(17). PMC12429636, F1

Caption: Genetic and signaling pathways in thyroid carcinogenesis. The left panel illustrates the normal thyroid gland anatomy, including follicular cells arranged in follicles surrounding colloid, parafollicular cells, and associated blood capillaries. Within the follicular cell, key signaling pathways are depicted. The cyclic AMP (cAMP) pathway, activated by thyroid-stimulating hormone (TSH) binding to its receptor (TSH-R) and subsequent G-protein (Gsp) activation of adenylyl cyclase, promotes cell proliferation. The mitogen-activated protein kinase (MAPK) pathway is activated by growth factors binding to receptor tyrosine kinases (e.g., rearranged during transfection/papillary thyroid carcinoma [RET/PTC] fusions, B-Raf proto-oncogene [BRAF]). It is crucial for protein synthesis, cell growth, and proliferation. The PAX8/PPARγ gene fusion is shown as a chromosomal translocation t(2;3)(q13;p25) leading to the expression of the PAX8/PPARγ fusion protein (PPFP), which increases proliferation and causes a loss of differentiation by impacting differentiation and growth genes. The right panel illustrates the progression of thyroid carcinomas driven by specific genetic alterations, including RAS proto-oncogene (RAS) and BRAF mutations, culminating in aggressive anaplastic carcinoma often characterized by an additional p53 inactivating mutation. Hyperfunctioning adenomas and follicular carcinomas can arise from RAS mutations or PAX8/PPARγ rearrangements. Papillary carcinoma is frequently associated with RAS, BRAF, or RET/PTC mutations, with a follicular variant of papillary carcinoma also linked to the PAX8/PPARγ fusion. Notably, the development of aggressive anaplastic carcinoma is often characterized by the acquisition of a p53 inactivating mutation, in addition to pre-existing RAS or BRAF mutations, highlighting a crucial step in dedifferentiation and malignancy. Created with BioRender.com (accessed on 1 August 2025)
